Reaction: hexacosanoyl-CoA (MNXM1103880) + H2O (WATER) = hexacosanoate (MNXM1833) + H(+) (MNXM1) + CoA (MNXM727276)
Mass and charge balanced.

The same reaction in each source database:
- BiGG: H2O H2O + Hexacosanoyl CoA  n C260CoA  C47H82N7O17P3S = Coenzyme A + H+ + Hexacosanoate  n C260  C26H51O2
- Rhea: hexacosanoyl-CoA + H2O = hexacosanoate + CoA + H(+)
- SABIO-RK: H2O + Hexacosanoyl-CoA = Coenzyme A + Hexacosanoate
- VMH: Water + Hexacosanoyl-CoA (n-C26:0CoA) => h + Coenzyme A + cerotate

Names: Palmitoyl Coenzyme A Hydrolase; palmitoyl-CoA hydrolase
EC numbers: 3.1.2.2 (palmitoyl-CoA hydrolase)
Source identifiers: BiGG ACChex, Rhea 40791, SABIO-RK 6592, VMH HMR_0342
MetaNetX MNXR190050
